Caption: Molecular mechanisms of HCV-associated cryoglobulinemic glomerulonephritis. (A) B cell activation during acute and chronic HCV infection, which then leads to polyclonal activation and expansion of B cells producing monoclonal IgM rheumatoid factor (RF). Monoclonal IgMs that are known to display RF activity, favoring the formation of cold-precipitable immune complexes formed by the monoclonal IgM itself, HCV, and anti-HCV polyclonal IgG antibodies, which are responsible for glomerulonephritis. (B) The classical complement pathway is activated when the cold-precipitable immune complexes are deposited in the mesangial and subendothelial space in the kidney. When complement component C4 is cleaved by cold-precipitable immune complexes, it forms two fragments, C4a and C4b. This then results in the downstream formation of C3 and C5 convertases. C3a and C5a activate the complement cascade via C3aR and C5aR, which amplifies the inflammatory response by activating neutrophils. The interaction of the membrane attack complex (MAC) with C3b and C5b enhances tissue factor (TF) expression in endothelial cells (ECs) of the kidney and can further promote proinflammatory EC activation.
Paper: From Bench to Bedside: Clinical and Biomedical Investigations on Hepatitis C Virus (HCV) Genotypes and Risk Factors for Albuminuria. Po-Jen Hsiao, et al. Bioengineering (Basel). 2022 Oct;9(10):509. PMC9598589, F2
Pathway figure: From Bench to Bedside: Clinical and Biomedical Investigations on Hepatitis C Virus (HCV) Genotypes and Risk Factors for Albuminuria
